Vps54 mouse PMID:24141020
GO-CAM causal activity model. Organism: Mus musculus.
Gene products: Tmbim4, Vps54

Activities:
1. activity of Vps54 [mutant phenotype: PMID 24141020]
   occurs in: spinal cord [PMID 24141020]
   part of: gene expression [PMID 24141020]

2. activity of Vps54 [mutant phenotype: PMID 24141020]
   occurs in: gray matter [PMID 24141020]
   part of: gene expression [PMID 24141020]

3. activity of Tmbim4 [mutant phenotype: PMID 24141020]
   part of: negative regulation of neuron apoptotic process [PMID 24141020]

4. activity of Tmbim4 [mutant phenotype: PMID 24141020]
   part of: locomotory behavior [PMID 24141020]

5. activity of Vps54 [mutant phenotype: PMID 24141020]
   part of: limb development [PMID 24141020]

6. activity of Vps54 [mutant phenotype: PMID 24141020]
   part of: limb morphogenesis [PMID 24141020]

7. activity of Vps54 [mutant phenotype: PMID 24141020]
   part of: homeostasis of number of cells [PMID 24141020]

8. activity of Vps54 [mutant phenotype: PMID 24141020]
   part of: neural tissue regeneration [PMID 24141020]